L-carnitine degradation II

Source: MetaCyc pathway diagram

Processes:
1. H+ + L-carnitine + NAD(P)H + O2 => NAD(P)+ + H2O + trimethylamine + L-malic semialdehyde
   catalysed by: carnitine monooxygenase complex (CntB, CntA); carnitine monooxygenase (YeaW, YeaX) (needs or is activated by NAD+, Mn2+, Co2+, Fe3+, Fe2+); carnitine monooxygenase (YeaX, YeaW)
2. L-malic semialdehyde + NADP+ + H2O => (S)-malate + NADPH + 2 H+
3. NAD+ + (S)-malate => CO2 + pyruvate + NADH
   catalysed by: MaeE; MaeA (needs or is activated by Mn2+, asp) (inhibited by NAD+, oxaloacetate, ATP, acetyl-CoA, coenzyme A, (S)-malate); malic enzyme (NAD); malic enzyme (NAD) [mitochondrion] (needs or is activated by acetyl-CoA [mitochondrion], Mn2+ [mitochondrion], coenzyme A [mitochondrion]); malic enzyme (NAD) [mitochondrion]; NAD+-dependent malic enzyme, mitochondrial (needs or is activated by fumarate [mitochondrial matrix], oxalate [mitochondrial matrix], Mg2+ [mitochondrial matrix], Mn2+ [mitochondrial matrix]) (inhibited by diethylpyrocarbonate [mitochondrial matrix], 4,4'-dithiodipyridine [mitochondrial matrix], 5,5'-dithio-bis-2-nitrobenzoate [mitochondrial matrix], Cd2+ [mitochondrial matrix], N-ethylmaleimide [mitochondrial matrix], oxalate [mitochondrial matrix], diacetyl [mitochondrial matrix]); (S)-malate dehydrogenase (NAD+, pyruvate-forming) (malic enzyme large subunit, malic enzyme small subunit); NAD-dependent malic enzyme, mitochondrial

Identifier: PWY-3641
